Pathway: L-arginine biosynthesis
Organism: Mycobacterium sp. (strain JLS)

Class: Amino-acid biosynthesis

Sub-pathway: N(2)-acetyl-L-ornithine from L-glutamate
Step 2 of 4: Acetylglutamate kinase, gene argB (Mjls_2985), UniProt A3Q0T7, EC 2.7.2.8
  N-acetyl-L-glutamate + ATP = N-acetyl-L-glutamyl 5-phosphate + ADP [RHEA:14629]
  Location: Cytoplasm
  Function: Catalyzes the ATP-dependent phosphorylation of N-acetyl-L-glutamate.
  Evidence for the pathway: by sequence model

Sub-pathway: carbamoyl phosphate from bicarbonate
Step 1 of 1: Carbamoyl phosphate synthase large chain, gene carB (Mjls_2408), UniProt A3PZ65, EC 6.3.4.16, 6.3.5.5
  hydrogencarbonate + L-glutamine + 2 ATP + H2O = carbamoyl phosphate + L-glutamate + 2 ADP + phosphate + 2 H(+) [RHEA:18633]
  hydrogencarbonate + NH4(+) + 2 ATP = carbamoyl phosphate + 2 ADP + phosphate + 2 H(+) [RHEA:18029]
  Cofactors: Mg(2+), Mn(2+)
  Evidence for the pathway: by sequence model

Sub-pathway: L-arginine from L-ornithine and carbamoyl phosphate
Step 2 of 3: Argininosuccinate synthase, gene argG (Mjls_2981), UniProt A3Q0T3, EC 6.3.4.5
  L-citrulline + L-aspartate + ATP = 2-(N(omega)-L-arginino)succinate + AMP + diphosphate + H(+) [RHEA:10932]
  Location: Cytoplasm
  Evidence for the pathway: by sequence model
Step 3 of 3: Argininosuccinate lyase, gene argH (Mjls_2980), UniProt A3Q0T2, EC 4.3.2.1
  2-(N(omega)-L-arginino)succinate = fumarate + L-arginine [RHEA:24020]
  Location: Cytoplasm
  Evidence for the pathway: by sequence model
